# MET
Organism: Homo sapiens
Protein name: Hepatocyte growth factor receptor

Receptors in cell-cell communication lists:
1. SEMA5A (Semaphorin-5A): listed by Cellinker (via LIANA), HPMR (via LIANA); most lists have ligand and receptor the other way round
2. CD151 (CD151 antigen): listed by Cellinker (via LIANA)
3. CD44 (CD44 antigen): listed by Cellinker (via LIANA)
4. CD82 (CD82 antigen): listed by Cellinker (via LIANA)
5. CDH1 (Cadherin-1): listed by Cellinker (via LIANA)
6. DCN (Decorin): listed by Cellinker (via LIANA); most lists have ligand and receptor the other way round
7. EGFR (Epidermal growth factor receptor): listed by Cellinker (via LIANA)
8. ERBB2 (Receptor tyrosine-protein kinase erbB-2): listed by Cellinker (via LIANA)
9. ERBB3 (Receptor tyrosine-protein kinase erbB-3): listed by Cellinker (via LIANA)
10. FAS (Tumor necrosis factor receptor superfamily member 6): listed by Cellinker (via LIANA)
11. ICAM1 (Intercellular adhesion molecule 1): listed by Cellinker (via LIANA)
12. IGF1R (Insulin-like growth factor 1 receptor): listed by Cellinker (via LIANA)
13. ITGA2 (Integrin alpha-2): listed by Cellinker (via LIANA)
14. ITGA3 (Integrin alpha-3): listed by Cellinker (via LIANA)
15. ITGA5 (Integrin alpha-5): listed by Cellinker (via LIANA)
16. ITGA6 (Integrin alpha-6): listed by Cellinker (via LIANA)
17. ITGAX (Integrin alpha-X): listed by Cellinker (via LIANA)
18. ITGB1 (Integrin beta-1): listed by Cellinker (via LIANA)
19. ITGB4 (Integrin beta-4): listed by Cellinker (via LIANA)
20. MST1R (Macrophage-stimulating protein receptor): listed by Cellinker (via LIANA)
21. MUC1 (Mucin-1): listed by Cellinker (via LIANA)
22. MUC20 (Mucin-20): listed by Cellinker (via LIANA)
23. NRP1 (Neuropilin-1): listed by Cellinker (via LIANA)
24. PLXNB1 (Plexin-B1): listed by Cellinker (via LIANA)
25. PLXNB3 (Plexin-B3): listed by Cellinker (via LIANA)
26. RET (Proto-oncogene tyrosine-protein kinase receptor Ret): listed by Cellinker (via LIANA)
27. SEMA4D (Semaphorin-4D): listed by Cellinker (via LIANA); most lists have ligand and receptor the other way round
28. TNFRSF10B (Tumor necrosis factor receptor superfamily member 10B): listed by Cellinker (via LIANA)